Dexrazoxane
Oryctolagus cuniculus, Comparative Toxicogenomics Database, MeSH D064730

Interactions in context:
- Dexrazoxane inhibits the reaction [Daunorubicin results in decreased expression of ALAS1 mRNA] (PMID 23831762)
- Dexrazoxane inhibits the reaction [Daunorubicin results in decreased expression of COX4I1 mRNA] (PMID 23831762)
- Dexrazoxane inhibits the reaction [Daunorubicin results in increased expression of CYBB mRNA] (PMID 23831762)
- Dexrazoxane inhibits the reaction [Daunorubicin results in increased expression of FTL mRNA] (PMID 23831762)
- Dexrazoxane inhibits the reaction [Daunorubicin results in increased expression of HIF1A mRNA] (PMID 23831762)
- Dexrazoxane inhibits the reaction [Daunorubicin results in increased expression of HMOX1 mRNA] (PMID 23831762)
- Dexrazoxane inhibits the reaction [Daunorubicin results in increased expression of NOX4 mRNA] (PMID 23831762)
- Dexrazoxane inhibits the reaction [Daunorubicin results in decreased expression of SOD-2 mRNA] (PMID 23831762)
